3,4-dehydroadipyl-CoA semialdehyde (cpd23190) in ModelSEED biochemistry

formula C27H38N7O18P3S, charge -4, mass 879.0; SMILES CC(C)(COP(=O)([O-])OP(=O)([O-])OC[C@H]1O[C@@H](n2cnc3c(N)ncnc32)[C@H](O)[C@@H]1OP(=O)([O-])[O-])[C@@H](O)C(=O)NCCC(=O)NCCSC(=O)C/C=C\CC=O; InChIKey HTYJHFRYROLBDM-YINSCCIPSA-J

Synonyms: cis-3,4-dehydroadipyl-CoA semialdehyde

MetaCyc CPD-12012

Consumed in:
- H2O + NADP + 3,4-dehydroadipyl-CoA semialdehyde => NADPH + 2 H+ + 3,4-Didehydroadipyl-CoA (rxn21354, EC 1.2.1.77)
- Formate + H+ + 3,4-dehydroadipyl-CoA semialdehyde => 2 H2O + 2,3-Dihydro-2,3-dihydroxybenzoyl-CoA (rxn21355, EC 4.1.2.44)